Caption: An overview on biosynthesis and enzymes of cytokinin homeostasis (iP, isopentenyladenine; DHZ, dihydrozeatin; cZ, cis-zeatin; tZ, trans-zeatin; DMAPP, dimethylallyl pyrophosphate; AMP, adenosine monophosphate) cytokinin biosynthetic pathways—mevalonic acid pathway (operates in cytosol and mitochondria) and methylerythritol pathway (operates in plastids). Enzymes involved are 1) IPT (isopentenyl transferase), which uses ATP, ADP, or ATP as acceptor and forms iPRTP (riboside 5′-diphosphate), iPRDP (riboside 5′-diphosphate), and iPRMP (riboside 5′-monophosphate); 2) CYP735A converts CK nucleotides in to tZ nucleotides; 3) AK (adenosine kinase) causes the phosphorylation of ribosides iPR, tZR, cZR, and DZR; 4) LOG (LONELY GUY) produces free bases from ribotides; 5) APRT (adenine phosphoribosyltransferase) catalyzes the conversion of CK bases to nucleotides; and 6) CKX (cytokinin oxidase/dehydrogenase) causes catabolism of free bases (iP, tZ, DZ, and cZ) to adenine or adenosine (for references, see ; ; ; ; ).
Paper: Role of cytokinins in seed development in pulses and oilseed crops: Current status and future perspective. Sandhya Sharma, et al. Front Genet. 2022;13:940660. PMC9597640, F1
Pathway figure: Cytokinins in seed development in pulses and oilseed crops: Current status and future perspective
